Polychlorinated Biphenyls
Fundulus heteroclitus, Comparative Toxicogenomics Database, MeSH D011078

Polychlorinated Biphenyls results in decreased expression of mRNA:
- ESR1, ESR2B (PMID 16962596)

Polychlorinated Biphenyls results in increased expression of mRNA:
- AHRR (PMID 11742002)
